Pathway figure: Comparison of the aerobic and anaerobic urate degradation pathways
Paper: Urate metabolism in the gut. Riccardo Percudani, et al. Life Metab. 2026 Feb;5(1). PMC12990295, F1
Possible Homo sapiens genes, matched automatically to the figure's text: DAP

Caption: Comparison of the aerobic and anaerobic urate degradation pathways. Left: the animal oxidative pathway [6]. The final product of purine ­catabolism varies among species, as illustrated by representative silhouettes (phylopic.org). Right: the anaerobic reductive pathway characterized in gut bacteria [1, 2]. The two proposed variants differ in the ureido-group cleavage sequence: one involves first the 3-ureido group (green star), while the other involves first the 2-ureido group (blue star). Some reaction components are omitted for clarity. Abbreviations: CP, carbamoyl phosphate; DAP, 2,3-diaminopropanoic acid; DUPA, 2,3-diureido propanoic acid; HIU, hydroxyisourate; OHCU, 2-oxo-4-hydroxy-4-carboxy-5-ureidoimidazoline; UA, uric acid; UMH, ureidomethyl-hydantoin
